LINC00540 (Homo sapiens): relations recorded in Comparative Toxicogenomics Database
This database curates links between chemicals and genes. Its gene-to-gene pairs are inferred by rule, often only because both genes are linked to the same chemical, so the cited papers may not show a direct effect.

LINC00540 has its expression controlled by NOG [PMID 27188386].
LINC00540 is affected by Aflatoxin B2 alpha [PMID 30157460]; aflatoxin B1 [PMID 30157460]; dorsomorphin [PMID 27188386]; panobinostat [PMID 26272509]; valproic acid [PMID 23179753, 24383497, 25979313, 26272509, 27188386, 28001369].